Cyhr1: innate immunity interactions
Curated in InnateDB. Organism: Mus musculus.

Lgals3 interacts with Cyhr1 (physical association). two hybrid, PMID 10745073; coimmunoprecipitation, fibroblast, embryonic fibroblast cell line, PMID 10745073; affinity chromatography technology, PMID 10745073